A compound

Properties:
- Formula: C7H15N5O4
- Exact mass: 233.1124
- Mol weight: 233.23

This compound is N(omega)-Nitro-L-arginine methyl ester.
KEGG compound C04337
Also called: N(G)-Nitro-L-arginine methyl ester

Cross-references:
- PubChem: 6988
- ChEBI: 7549
- J-GLOBAL: J264.830J
